Regulon: BioQ regulon
Organism: Mycobacterium vanbaalenii PYR-1
Source: RegPrecise 3
Regulator type: Transcription factor
Regulation mode: repressor
Size: 6 genes in 3 operons
Method: comparative genomics reconstruction; positions are relative to the first gene's start codon
Biological process: Biotin biosynthesis
Effector: Biotin
Regulator family: TetR
Regulator locus tag: Mvan_2792
Regulog: BioQ - Mycobacteriaceae

Regulated operons:
- bioB-MAB_2683c-MAB_2682c. Site: CCTGAACGGTGTTCAAT at -62 (score 5.9). Genes: bioB (Mvan_2793): Biotin synthase (EC 2.8.1.6); MAB_2683c (Mvan_2794): hypothetical protein; MAB_2682c (Mvan_2795): hypothetical protein Rv1591.
- bioQ. Site: ATTGAACACCGTTCAGG at -30 (score 5.9). Genes: bioQ (Mvan_2792): Biotin repressor, TetR family.
- bioF-bioD. Site: CCTGAACGGTGTTTAAT at -109 (score 5.4). Genes: bioF (Mvan_2789): 8-amino-7-oxononanoate synthase (EC 2.3.1.47); bioD (Mvan_2790): Dethiobiotin synthetase (EC 6.3.3.3).
